# Morelensin
KEGG compound C10551
Also called: (-)-Morelensin; 5'-Demethoxydeoxypodophyllotoxin

Properties
Formula: C21H20O6
Exact mass: 368.1260
Mol weight: 368.38

Classification
Phytochemical compounds > Phenylpropanoids > Lignans > Lignans

Cross-references
CAS: 63700-40-3
PubChem: 12734
KNApSAcK: C00002593
NIKKAJI: J955.235I
